Organism: Buchnera aphidicola subsp. Schizaphis graminum (strain Sg)

Sub-pathway: CoA from (R)-pantothenate
Step 4 of 5: Phosphopantetheine adenylyltransferase, gene coaD (BUsg_562), UniProt Q9Z613, EC 2.7.7.3
  (R)-4'-phosphopantetheine + ATP + H(+) = 3'-dephospho-CoA + diphosphate [RHEA:19801]
  Cofactors: Mg(2+)
  Location: Cytoplasm
  Evidence for the pathway: by sequence model
Step 5 of 5: Dephospho-CoA kinase, gene coaE (BUsg_197), UniProt Q8K9U1, EC 2.7.1.24
  3'-dephospho-CoA + ATP = ADP + CoA + H(+) [RHEA:18245]
  Location: Cytoplasm
  Function: Catalyzes the phosphorylation of the 3'-hydroxyl group of dephosphocoenzyme A to form coenzyme A.
  Evidence for the pathway: by sequence model

Pathway: coenzyme A biosynthesis (cofactor biosynthesis) in Buchnera aphidicola subsp. Schizaphis graminum (strain Sg).
